Receptor: Cd300lb
Organism: Mus musculus
Protein name: CMRF35-like molecule 7

Ligands in cell-cell communication lists:
Havcr1 (Hepatitis A virus cellular receptor 1 homolog): listed by ConnectomeDB2025; PMID 20566714